Spermic acid 1 (Homo sapiens): relations recorded in Recon X
These relations were computed from reaction records, so a cited paper may support only one of the underlying steps.

Spermic acid 1 is produced from spermine monoaldehyde(+3) [PMID 7040832, 10047787].
Spermic acid 1 is used to produce spermine monoaldehyde(+3) [PMID 7040832, 10047787].